ABLIM3 (actin binding LIM protein family, member 3)
Signalling relations curated in SPIKE. Organism: Homo sapiens.

- Interacts with: GRB2 (Y2H) [PMID 17145710]